hsa-miR-222-3p
Homo sapiens, miRTarBase

Content: experimentally tested microRNA to target interactions; genes are those of the organism named

Repressed targets with strong evidence (48):
- ABCG2 (ATP binding cassette subfamily G member 2 (JR blood group)): Luciferase reporter assay, Western blot; PMID 26517090
- ADAM1A (ADAM metallopeptidase domain 1A (pseudogene)): Luciferase reporter assay; PMID 24736554
- ARID1A (AT-rich interaction domain 1A): Luciferase reporter assay (site atttgtatttcaacaatgtagctaaaaac, atttgtatttcaacaatttcaataaaaac); PMID 26909602
- BBC3 (BCL2 binding component 3): Immunohistochemistry, In situ hybridization, Luciferase reporter assay, Northern blot, Western blot (site GGGACUUUCUCUGCACCAUGUAGC); Luciferase reporter assay (site GGGACUUUCUCUGCACCAUGUAGCA); qRT-PCR, Western blot, Reporter assay (site GGGACUUUCUCUGC--ACCAUGUAGCA); Immunofluorescence, Luciferase reporter assay, qRT-PCR, Western blot; Immunoblot, In situ hybridization, Luciferase reporter assay, Microarray, qRT-PCR, AGO2 binding RNA immunoprecipitation qRT-PCR,  (site GACUUUCUCUGCACCAUGUAGCA, GACTTTCTCTGCACCTACATCGT); PMID 20813046, 21042732, 22075712, 24452416, 26249174
- BCL2L11 (BCL2 like 11): Other, PAR-CLIP, luciferasereporterassay, westernblotting (site GUCAGAACCCAGCGUAUGUAGCA); Other, PAR-CLIP, luciferasereporterassay, westernblotting; PMID 33942856, 19438724
- BMF (Bcl2 modifying factor): Luciferase reporter assay, qRT-PCR, Western blot; PMID 26370254
- CD47 (CD47 molecule): Luciferase reporter assay, Western blotting, qRT-PCR (site CUUCUGCUGUACA); PMID 31933820
- CDKN1B (cyclin dependent kinase inhibitor 1B): Luciferase reporter assay, Western blot, Western blot;Other, Northern blot (site UGCCUCUAAAAGCGUUGGAUGUAGCA, AUAGUUUUUACCUUUUAUGUAGCA); Luciferase reporter assay, Reporter assay (site GCCTCTAAAAGCGTTGCAT, ATATAGTTTTTACCTTTTAGGCAC); Luciferase reporter assay, Western blot, Reporter assay (site CUCUAAAAGCGUUGGAUGUAGCA, UAGUUUUUACCUUUUAUGUAGCA); qRT-PCR, Luciferase reporter assay, Western blot; Western blot, Northern blot (site CUCUAAAAGCGUUGGAUGUAGCA, UAGUUUUUACCUUUUAUGUAGCA); Luciferase reporter assay, Western blot; Luciferase reporter assay, qRT-PCR, Western blot (site TGCCTCTAAAAGCGTTGGATGTAGCA, TGCCTCTAAAAGCGTTGGAcagctgA); Luciferase reporter assay; Northern blot, qRT-PCR, Western blot; Immunohistochemistry, In situ hybridization, Luciferase reporter assay, Northern blot, Western blot, Reporter assay;Western blot (site UGCCUCUAAAAGCGUUGGAUGUAGCA, AUAGUUUUUACCUUUUAUGUAGCA); Western blot, Reporter assay; qRT-PCR, Western blot; Immunofluorescence, Luciferase reporter assay, Western blot; Luciferase reporter assay, Western blot, qRT-PCR, Northern blot, immunohistochemistry, Microarray, Immunohistochemistry, In situ hybridization, Other, Reporter assay;Western blot, Western blot;Other, Reporter assay, Immunofluorescence, PAR-CLIP; PMID 17569667, 17914108, 18413744, 19153141, 19107213, 19859555, 18417445, 19150885, 18983236, 18246122, 20018759, 19424584 and 8 more
- CDKN1C (cyclin dependent kinase inhibitor 1C): Luciferase reporter assay, Western blot, Reporter assay;Other (site CGGCUGGGACCGUUCAUGUAGCA); qRT-PCR, Luciferase reporter assay, Western blot; Luciferase reporter assay, Western blot (site CGGCUGGGACCGUUCAUGUAGCA); PMID 18413744, 19153141, 19589872
- CERS2 (ceramide synthase 2): Luciferase reporter assay, qRT-PCR, Western blot (site GUUUGGCAUCAAUGAUGAUGUAGC, GUUUGGCAUCAAUGAUCAUCC); PMID 22393241
- CORO1A (coronin 1A): Western blot; Western blot, Other; PMID 21226887, 19153141
- DICER1 (dicer 1, ribonuclease III): Luciferase reporter assay (site UUCAUGUAGCACAGA); PMID 21761362
- DIRAS3 (DIRAS family GTPase 3): Immunohistochemistry, Luciferase reporter assay, qRT-PCR, Western blot; PMID 21071579
- DKK2 (dickkopf Wnt signaling pathway inhibitor 2): Luciferase reporter assay, qRT-PCR, Western blot (site UCUUACAGAAAGCUUUGUAGCAG); PMID 23587485
- ESR1 (estrogen receptor 1): Luciferase reporter assay, qRT-PCR, Western blot (site AUGACAGACAAUCUUAUGUAGCA, AAGCUUUUAUAUGACUGUAGCAG); Luciferase reporter assay, qRT-PCR, Western blot (site AAUGACAGACAAUCUUATGUAGCA); PMID 18790736, 24498137
- ETS1 (ETS proto-oncogene 1, transcription factor): Luciferase reporter assay, Northern blot, qRT-PCR, Western blot (site UAGAGAUGUAGCG); Luciferase reporter assay, qRT-PCR; Luciferase reporter assay, qRT-PCR, Western blot (site TTAGAGATGTAGCGATGTA, TTAcAGc TGccaCGATGTA); Luciferase reporter assay, Microarray, Next Generation Sequencing (NGS), qRT-PCR (site AUGUAGC); PMID 21310411, 23522449, 21711453, 25236949
- FOS (Fos proto-oncogene, AP-1 transcription factor subunit): qRT-PCR, Luciferase reporter assay, Western blot, Northern blot (site UUACCUCUUCCGGAGAUGUAGCA); Luciferase reporter assay (site UUACCUCUUCCGGAGAUGUAGCA); PMID 20299489, 23400877
- FOXO1 (forkhead box O1): qRT-PCR, Western blot; PMID 27746366
- FOXO3 (forkhead box O3): qRT-PCR, ChIP, Luciferase reporter assay, Western blot, Northern blot (site GUGGUUAUAGUAGACUGUAGCAC); PMID 20388878
- GAS5 (growth arrest specific 5): Immunofluorescence, Immunohistochemistry, Luciferase reporter assay, qRT-PCR, Western blot (site 5'TCTCTTATTTCCAGTTCTGTGGCA3'); Luciferase reporter assay, qRT-PCR, Western blot (site auucugcauucccauguagca, auaauucuuaaccgcucguaa); Immunofluorescence, Immunohistochemistry, Luciferase reporter assay, qRT-PCR, Western blot; PMID 26446789, 26370254, 31594210, 33312752
- GJA1 (gap junction protein alpha 1): Luciferase reporter assay, Western blot, Immunofluorescence (site UUAGAAUGUAGCa, ucucucucuuUUAGAAUGUAGCa); PMID 22294051
- GNAI2 (G protein subunit alpha i2): Luciferase reporter assay, qRT-PCR (site CUCUAUUAACCUAAAAUGUAGCU, CUCUAUUAACCUAAATACATCGA); PMID 27811362
- GNAI3 (G protein subunit alpha i3): qRT-PCR, Luciferase reporter assay, Immunohistochemistry, Western blot (site CAATATGTAGCT); PMID 25444921
- GRB10 (growth factor receptor bound protein 10): Luciferase reporter assay (site ACAUCG); PMID 26236014
- ICAM1 (intercellular adhesion molecule 1): Luciferase reporter assay (site UGUAGC); Luciferase reporter assay; PMID 28338009, 20144731
- IGF1 (insulin like growth factor 1): Luciferase reporter assay, qRT-PCR, Immunofluorescence (site UGUAAAUAACCCACUAACAAUGUAGCU); PMID 35565830
- KIT (KIT proto-oncogene, receptor tyrosine kinase): qRT-PCR, Western blot; Luciferase reporter assay; Northern blot, qRT-PCR, Western blot; Reporter assay; Luciferase reporter assay, qRT-PCR, microarray, Western blotting; qRT-PCR, Western blot, Luciferase reporter assay, Northern blot, Other, Reporter assay, microarray, Western blotting; qRT-PCR, Western blot, Luciferase reporter assay, Northern blot, Other, Reporter assay, microarray, Western blotting (site UGUAAAUAUUGAAAUGUAGCA); PMID 18417445, 18246122, 18983236, 16365291, 16330772, 23969726, 20130964, 33564933, 20029422, 19942715
- MGMT (O-6-methylguanine-DNA methyltransferase): Luciferase reporter assay, Western blot; Luciferase reporter assay, qRT-PCR, Immunofluorescence, Flow cytometry (site UCGAUGTCCAAAGGGAAGGCCGAAAACCUAU); PMID 24147153, 36319884
- MMP1 (matrix metallopeptidase 1): Flow, Luciferase reporter assay, Microarray, qRT-PCR, Western blot (site UUUUUACUAUUUAGAAUGUAGCC); PMID 19487542
- PDCD10 (programmed cell death 10): ChIP-seq, Immunofluorescence, Immunohistochemistry (IHC), Luciferase reporter assay, qRT-PCR, Western blotting (site CCAUAUUUUUGUAAAAUGUAGCU); PMID 32483426
- PLXNC1 (plexin C1): Luciferase reporter assay, qRT-PCR, Western blot; PMID 26370254
- PPP2R2A (protein phosphatase 2 regulatory subunit Balpha): Luciferase reporter assay, Western blot (site AUUCUUACUGUGGCUUGUAGCAU, AUUCUUACUGUGGC); Reporter assay;Western blot; Luciferase reporter assay, qRT-PCR, Western blot (site AUUCUUACUGUGGCUUGUAGCAU, AUUCUUACUGUGGCUGUGCUAAU); PMID 20103675, 21656127, 26800397
- PRDM1 (PR/SET domain 1): Chromatin immunoprecipitation, Immunoblot, Luciferase reporter assay, Microarray, qRT-PCR (site UAUUUCACUUC, UUUUUCACUUC); PMID 26655851
- PTEN (phosphatase and tensin homolog): FACS, Flow, Luciferase reporter assay, Northern blot, Western blot; Flow, Immunohistochemistry, Luciferase reporter assay, qRT-PCR, Western blot (site AUUUAAAAUCAUUU-AUGUAGCUGAG); Western blot; qRT-PCR, Western blot; Microarray, qRT-PCR, Western blot; Luciferase reporter assay, qRT-PCR, Western blot (site UUGAAAAAAGGUUGUGUAGCU); PMID 20618998, 19962668, 23028614, 23974492, 23994196, 27644883
- RECK (reversion inducing cysteine rich protein with kazal motifs): Luciferase reporter assay (site AAUAUGUCAGUGCUAUGUAGCA, AAUAUGUCAGUGCUGGCGGCGA); Flow, Luciferase reporter assay, qRT-PCR, Western blot (site 5'AAUAUGUCAGUGCUGAUGUAGCA3', 5'AAUAUGUCAGUGCUGUACAUCGA3'); PMID 22321642, 26364844
- RUNX2 (RUNX family transcription factor 2): qRT-PCR, Western blot; PMID 26809090
- SMAD5 (SMAD family member 5): qRT-PCR, Western blot; PMID 26809090
- SOCS1 (suppressor of cytokine signaling 1): Luciferase reporter assay, Western blotting, qRT-PCR, ELISA; PMID 31637892
- SOD2 (superoxide dismutase 2): Flow, Luciferase reporter assay, Microarray, qRT-PCR, Western blot (site CUGUAUACUGUUUAAAUGUAGCA); PMID 19487542
- SSX2IP (SSX family member 2 interacting protein): Luciferase reporter assay, qRT-PCR (site TTTGTAGCACA, TTACTAGCACA); PMID 23776679
- STAT5A (signal transducer and activator of transcription 5A): qRT-PCR, Luciferase reporter assay, Western blot (site GTGCAGTCCTGGGATGTGGCT); Luciferase reporter assay; PMID 20489169, 24736554
- TCEAL1 (transcription elongation factor A like 1): Western blot; PMID 21226887
- TIMP3 (TIMP metallopeptidase inhibitor 3): Flow, Immunohistochemistry, Luciferase reporter assay, qRT-PCR, Western blot (site AUUUAAAAUCAUUU-AUGUAGCUGAG); Immunohistochemistry, In situ hybridization, qRT-PCR, Western blot (site AUGUAGC); ELISA, Luciferase reporter assay, qRT-PCR, Western blot (site AAUUUAAAAUCAUUUAUGUAGCU); Flow, Immunohistochemistry, Luciferase reporter assay, qRT-PCR, Western blot, In situ hybridization, ELISA; PMID 19962668, 22009755, 22681957, 20130964, 32306499
- TMED7 (transmembrane p24 trafficking protein 7): Western blot; Western blot;qRT-PCR; Western blot, Other, Western blot;qRT-PCR; PMID 21226887, 20018759, 19150885, 19153141, 18708351, 19424584, 18983236, 19859555
- TNFSF10 (TNF superfamily member 10): Western blot; PMID 18246122
- TRPS1 (transcriptional repressor GATA binding 1): Immunofluorescence, Immunoprecipitaion, Luciferase reporter assay, Microarray, qRT-PCR, Western blot (site GCAAAUGUAGCAAACA, GCAAAACUAGCAAACA); PMID 21673316
- VGLL4 (vestigial like family member 4): ChIP-seq, Immunohistochemistry, Luciferase reporter assay, qRT-PCR, Western blot (site UGGAACAUCUGUCUAAUGUAGCA, UAAUUUGUUAAUGAUAUGUAGCU); PMID 26045994
- ZNRD2 (zinc ribbon domain containing 2): Immunofluorescence, Immunohistochemistry, Luciferase reporter assay, qRT-PCR, Western blot; PMID 26446789

Tested and not found to be a functional target (2):
- SELE (selectin E): Luciferase reporter assay; PMID 19949084
- TP53 (tumor protein p53): Western blot; PMID 21226887

Weak evidence from CLASH, PMID 23622248 (264):
ACACA, ACTB, ACTG1, AHSA1, ALG3, AP1B1, APP, ATF5, ATP11B, ATP7B, ATXN7L3, AUTS2, BAG6, BPTF, C8orf33, CABYR, CANX, CAPRIN1, CASC3, CASKIN2, CAST, CBX2, CCDC47, CDK18, CDKL5,
CEP250, CKAP2, CLDN23, COIL, COL5A2, CSAG1, CSNK1G1, DAG1, DARS2, DAXX, DAZAP1, DBN1, DBNL, DCAF7, DDX21, DERA, DMWD, DOCK5, DPP8, EEF2, EIF2S1, EIF3B, EIF3I, ELOB, ENO1,
EPB41L2, ERCC6L, EXOSC1, EXOSC10, EZR, FAM53C, FASN, FAT1, FBXO21, FBXW2, FLNA, FPGS, FUBP1, FYTTD1, GANAB, GCN1, GDI1, GDI2, GLO1, GLRX5, GTF3C5, H4C15, HAUS8, HCFC1, HDGF,
HDLBP, HERC4, HES1, HEXIM1, HIPK2, HMGA1, HNRNPD, HNRNPH1, HOXA13, HSP90AA1, HSPA14, HYCC2, IARS1, ILK, IPO5, IRAK1, IRF2BP2, IRS4, ISG20L2, JTB, KIF3B, KIF4A, KIF5C, KITLG, KLHL27,
KMT2D, KNSTRN, KPNA6, KPNB1, LGALS3BP, LRP10, LUC7L2, LYN, MACF1, MAK16, MAP1B, MARS1, MAZ, MCM3, MCM3AP, MCM7, MDH2, MDN1, MEA1, MESD, MGAT4B, MINK1, MORF4L1, MROH1, MROH8,
MTA2, MTRFR, NARS1, NCAPD2, NCKAP5L, NDC1, NFS1, NGRN, NKAPD1, NKRF, NLE1, NOLC1, NSMF, NSUN5, OAZ2, OGFOD1, OLA1, OSBPL10, PACS2, PAIP2, PAN2, PANK3, PARK7, PBX2, PCBP2,
PCNT, PDXDC1, PEBP1, PELI2, PFN1, PHAX, PHRF1, PIGQ, PIP5K1A, PKM, PKP2, PLXNB2, POLD2, POLE, POM121, POMGNT1, PPM1H, PPP2R1A, PPP6C, PPRC1, PRDX4, PRICKLE4, PRRC2A, PSMC4, PTDSS2,
QKI, RABL6, RANBP10, RAP1GAP2, RBM10, RBM15B, RBSN, RFC1, RNF10, RNF215, RNF4, RPL12, RPL8, RPS17, RPS2, SACK1G, SAP30L, SAPCD2, SART1, SCARB2, SDHA, SEC24C, SEPTIN11, SERTAD4, SETD1B,
SF3B3, SHISA2, SKIC2, SLC25A10, SLC25A36, SLC25A51, SLC35A2, SLC37A4, SLFN11, SMARCA4, SMC6, SON, SORT1, SPTBN2, SRRM2, SRRT, SS18, SSH2, STOX2, SUN2, SV2A, TANGO6, TATDN2, TCERG1, TCOF1,
TEX10, THOP1, TIMM50, TLE3, TLN1, TMEM245, TMUB1, TNRC6B, TOM1, TOP3A, TRAP1, TRIM44, TRMT5, TXN, UBA1, UBIAD1, UBR7, UHRF2, UROD, USP15, USP9X, VCL, VCP, WDR6, XPO6,
YLPM1, YWHAG, YY1AP1, ZBTB35, ZBTB7A, ZFYVE16, ZFYVE9, ZMYND11, ZNF460, ZNF708, ZNF714, ZNF770, ZNF772, ZW10

Weak evidence from HITS-CLIP, PMID 19536157 (2):
ZNF236, SMC2

Weak evidence from HITS-CLIP, PMID 23313552 (3):
BRWD1, CEMIP2, FBXL18

Weak evidence from HITS-CLIP, PMID 23824327 (6):
DERL2, PIWIL1, RBMS2, SERPINH1, SLC10A7, ZFP1

Weak evidence from Microarray, qRT-PCR, PMID 22815788 (9):
LYPLA1, TP53BP2, ARK2N, PHACTR4, ATOSA, TIPARP, ZFAND5, MEGF9, INPP4B

Weak evidence from PAR-CLIP, HITS-CLIP, PMID 21572407 (1):
- CHORDC1 (cysteine and histidine rich domain containing 1)

Weak evidence from PAR-CLIP, PMID 20371350 (14):
PNRC2, CDK6, PRPS1L1, CPSF6, SHLD2, EXOC8, ZNF805, TFAP2A, TMCC1, CDC27, SRSF2, MIDN, UBE2N, AKT3

Weak evidence from PAR-CLIP, PMID 21572407 (12):
- ZNF275 (zinc finger protein 275)
- C19orf12 (chromosome 19 open reading frame 12)
- SNX4 (sorting nexin 4)
- TSPAN13 (tetraspanin 13)
- FICD (FIC domain protein adenylyltransferase)
- CSTF2T (cleavage stimulation factor subunit 2 tau variant)
- PAFAH1B2 (platelet activating factor acetylhydrolase 1b catalytic subunit 2)
- AGO2 (argonaute RISC catalytic component 2)
- PDIK1L (PDLIM1 interacting kinase 1 like)
- RNPS1 (RNA binding protein with serine rich domain 1)
- ZFP30 (ZFP30 zinc finger protein)
- PTBP3 (polypyrimidine tract binding protein 3)

Weak evidence from PAR-CLIP, PMID 22012620 (9):
- EXO5 (exonuclease 5)
- ZBTB37 (zinc finger and BTB domain containing 37)
- MKKS (MKKS centrosomal shuttling protein)
- PGPEP1 (pyroglutamyl-peptidase I)
- COG5 (component of oligomeric golgi complex 5)
- VANGL1 (VANGL planar cell polarity protein 1)
- ZBTB5 (zinc finger and BTB domain containing 5)
- HMBOX1 (homeobox containing 1)
- GALNT3 (polypeptide N-acetylgalactosaminyltransferase 3)

Weak evidence from PAR-CLIP, PMID 22100165 (2):
ABLIM1, OIP5

Weak evidence from PAR-CLIP, PMID 22291592 (2):
TRAT1 LRATD1

Weak evidence from PAR-CLIP, PMID 23446348 (6):
- STMN1 (stathmin 1)
- ARHGAP42 (Rho GTPase activating protein 42)
- STN1 (STN1 subunit of CST complex)
- PPP1R14C (protein phosphatase 1 regulatory inhibitor subunit 14C)
- MYLIP (myosin regulatory light chain interacting protein)
- ZNF652 (zinc finger protein 652)

Weak evidence from PAR-CLIP, PMID 23592263 (10):
UBN2 RIMOC1 KPNA2 SLC19A3 CIAPIN1 MAT2A DDX6 MDM2 DYRK3 ARL6IP1

Weak evidence from PAR-CLIP, PMID 26701625 (5):
KLHDC10, EIF2S3, KLHL8, DNAJB14, GPR107

Weak evidence from PAR-CLIP, PMID 27292025 (1):
B3GALNT2

Weak evidence from TRAP, PMID 24510096 (2):
MYC, ZEB2
